Pathway: thiamine diphosphate biosynthesis
Organism: Escherichia coli (strain ATCC 8739 / DSM 1576 / NBRC 3972 / NCIMB 8545 / WDCM 00012 / Crooks)

Class: Cofactor biosynthesis

Member: Phosphomethylpyrimidine synthase, gene thiC (EcolC_4031), UniProt B1IUQ3, EC 4.1.99.17
  5-amino-1-(5-phospho-beta-D-ribosyl)imidazole + S-adenosyl-L-methionine = 4-amino-2-methyl-5-(phosphooxymethyl)pyrimidine + CO + 5'-deoxyadenosine + formate + L-methionine + 3 H(+) [RHEA:24840]
  Cofactors: [4Fe-4S] cluster
  Function: Catalyzes the synthesis of the hydroxymethylpyrimidine phosphate (HMP-P) moiety of thiamine from aminoimidazole ribotide (AIR) in a radical S-adenosyl-L-methionine (SAM)-dependent reaction.
  Evidence for the pathway: by sequence model
Member: Thiazole synthase, gene thiG (EcolC_4035), UniProt B1IUQ7, EC 2.8.1.10
  [ThiS sulfur-carrier protein]-C-terminal-Gly-aminoethanethioate + 2-iminoacetate + 1-deoxy-D-xylulose 5-phosphate = [ThiS sulfur-carrier protein]-C-terminal Gly-Gly + 2-[(2R,5Z)-2-carboxy-4-methylthiazol-5(2H)-ylidene]ethyl phosphate + 2 H2O + H(+) [RHEA:26297]
  Location: Cytoplasm
  Evidence for the pathway: by sequence model
Member: tRNA sulfurtransferase, gene thiI (EcolC_3210), UniProt B1J026, EC 2.8.1.4
  [ThiI sulfur-carrier protein]-S-sulfanyl-L-cysteine + a uridine in tRNA + 2 reduced [2Fe-2S]-[ferredoxin] + ATP + H(+) = [ThiI sulfur-carrier protein]-L-cysteine + a 4-thiouridine in tRNA + 2 oxidized [2Fe-2S]-[ferredoxin] + AMP + diphosphate [RHEA:24176]
  [ThiS sulfur-carrier protein]-C-terminal Gly-Gly-AMP + S-sulfanyl-L-cysteinyl-[cysteine desulfurase] + AH2 = [ThiS sulfur-carrier protein]-C-terminal-Gly-aminoethanethioate + L-cysteinyl-[cysteine desulfurase] + A + AMP + 2 H(+) [RHEA:43340]
  Location: Cytoplasm
  Evidence for the pathway: by sequence model

Sub-pathway: 4-methyl-5-(2-phosphoethyl)-thiazole from 5-(2-hydroxyethyl)-4-methylthiazole
Step 1 of 1: Hydroxyethylthiazole kinase, gene thiM (EcolC_1543), UniProt B1IYX7, EC 2.7.1.50
  5-(2-hydroxyethyl)-4-methylthiazole + ATP = 4-methyl-5-(2-phosphooxyethyl)-thiazole + ADP + H(+) [RHEA:24212]
  Cofactors: Mg(2+)
  Evidence for the pathway: by sequence model

Sub-pathway: thiamine phosphate from 4-amino-2-methyl-5-diphosphomethylpyrimidine and 4-methyl-5-(2-phosphoethyl)-thiazole
Step 1 of 1: Thiamine-phosphate synthase, gene thiE (EcolC_4032), UniProt B1IUQ4, EC 2.5.1.3
  2-[(2R,5Z)-2-carboxy-4-methylthiazol-5(2H)-ylidene]ethyl phosphate + 4-amino-2-methyl-5-(diphosphooxymethyl)pyrimidine + 2 H(+) = thiamine phosphate + CO2 + diphosphate [RHEA:47844]
  2-(2-carboxy-4-methylthiazol-5-yl)ethyl phosphate + 4-amino-2-methyl-5-(diphosphooxymethyl)pyrimidine + 2 H(+) = thiamine phosphate + CO2 + diphosphate [RHEA:47848]
  4-methyl-5-(2-phosphooxyethyl)-thiazole + 4-amino-2-methyl-5-(diphosphooxymethyl)pyrimidine + H(+) = thiamine phosphate + diphosphate [RHEA:22328]
  Cofactors: Mg(2+)
  Evidence for the pathway: by sequence model

Sub-pathway: thiamine phosphate from thiamine
Step 1 of 1: Thiamine kinase, gene thiK (EcolC_2495), UniProt B1IUF9, EC 2.7.1.89
  thiamine + ATP => thiamine phosphate + ADP + H(+) [RHEA:12012]
  Function: Catalyzes the ATP-dependent phosphorylation of thiamine to thiamine phosphate. Is involved in thiamine salvage.
  Evidence for the pathway: by sequence model
